Relations of Homo sapiens ELOA in PhosphoSitePlus, through Pathway Commons

ELOA has its phosphorylation controlled by CDKL5 [PMID 21406692, 21983960, 34605059].